Reaction class: C1x-C8x:*-*:C1y+N1x-C8y+N5x; C1y-C8y:*-*:C1b+C1x+N1x-C1b+C8x+N5x; N1x-N5x:*-*:C1x+C8y-C8x+C8y; N1x-N5x:*-*:C1y+C8y-C8y+C8y
KEGG reaction class RC00110 (atom-type changes at the reaction centre, the different atoms and the matched atoms)

## Substrate-product pairs
* Tetrahydrofolate / Folate

## Reactions
* Tetrahydrofolate + 2 NAD+ <=> Folate + 2 NADH + 2 H+ (R00937)
* Tetrahydrofolate + 2 NADP+ <=> Folate + 2 NADPH + 2 H+ (R00940)
